MNXR116647: RXN-11010.c

Reaction: H(+) (MNXM1) + O2 (MNXM735438) + NADPH (MNXM738702) + N-(3-carboxypropanoyl)-N-hydroxyputrescine (MNXM8899) = NADP(+) (MNXM5) + 3-[4-amino-3-hydroxybutyl]-hydroxy-carbamoyl-propanoate (MNXM9984) + H2O (WATER)
Mass and charge balanced.
Compounds:
- H(+) (MNXM1; mnx:PROTON), H, charge 1, SMILES [H+]
- O2 (MNXM735438; chebi:15379), O2, charge 0, SMILES O=O
- NADPH (MNXM738702; chebi:57783), C21H26N7O17P3, charge -4, SMILES NC(=O)C1=CN([C@@H]2O[C@H](COP(=O)([O-])OP(=O)([O-])OC[C@H]3O[C@@H](N4C=NC5=C4N=CN=C5N)[C@H](OP(=O)([O-])[O-])[C@@H]3O)[C@@H](O)[C@H]2O)C=CC1
- N-(3-carboxypropanoyl)-N-hydroxyputrescine (MNXM8899; chebi:229776), C8H16N2O4, charge 0, SMILES [NH3+]CCCCN(O)C(=O)CCC(=O)[O-]
- NADP(+) (MNXM5; chebi:58349), C21H25N7O17P3, charge -3, SMILES NC(=O)C1=CC=C[N+]([C@@H]2O[C@H](COP(=O)([O-])OP(=O)([O-])OC[C@H]3O[C@@H](N4C=NC5=C4N=CN=C5N)[C@H](OP(=O)([O-])[O-])[C@@H]3O)[C@@H](O)[C@H]2O)=C1
- 3-[4-amino-3-hydroxybutyl]-hydroxy-carbamoyl-propanoate (MNXM9984; metacycM:CPD-11971), C8H16N2O5, charge 0, SMILES [NH3+]C[C@@H](O)CCN(O)C(=O)CCC(=O)[O-]
- H2O (WATER; mnx:WATER), H2O, charge 0, SMILES [H]O[H]

The same reaction in each source database:
- MetaCyc RXN-11010: H+ + N-hydroxy-N-succinyl-putrescine + NADPH + dioxygen => 3-[4-amino-3-hydroxybutyl]-hydroxy-carbamoyl-propanoate + NADP+ + H2O
- ModelSEED rxn21310 (RXN-11010.c): NADPH + O2 + H+ + N-hydroxy-N-succinyl-putrescine = H2O + NADP + 3-[4-amino-3-hydroxybutyl]-hydroxy-carbamoyl-propanoate
